SORD (Homo sapiens): relations recorded in Recon X
These relations were computed from reaction records, so a cited paper may support only one of the underlying steps.

SORD catalyses a step that follows the step catalysed by AKR1A1 [PMID 9823300, 12071861, 14965227]; AKR1B1 [PMID 1420136, 2112546, 2691249, 6870831, 8281941, 9823300 and 10 more]; AKR7A2 [PMID 9823300, 12071861, 14965227].
SORD catalyses a step that precedes the step catalysed by ACSS1 [PMID 7061426, 7150652, 8717435, 14965227, 16906315]; ACSS2 [PMID 7061426, 7150652, 8717435, 14965227, 16906315]; ACSS3 [PMID 7061426, 7150652, 8717435, 14965227, 16906315]; HK1 [PMID 14965227]; HK2 [PMID 14965227]; HK3 [PMID 14965227]; HKDC1 [PMID 14965227]; KHK [PMID 14965227]; SLC2A11 [PMID 1634504, 1695905, 1701966, 2182619, 3399500, 8419132 and 10 more]; SLC2A2 [PMID 1634504, 1695905, 1701966, 2182619, 3399500, 8419132 and 10 more]; SLC2A5 [PMID 1634504, 1695905, 1701966, 2182619, 3399500, 8419132 and 10 more]; SLC2A7 [PMID 1634504, 1695905, 1701966, 2182619, 3399500, 8419132 and 10 more]; SLC2A8 [PMID 1634504, 1695905, 1701966, 2182619, 3399500, 8419132 and 10 more]; SLC5A9 [PMID 12748858, 14965227, 15607332].
SORD controls consumption of D-glucitol [PMID 2691249, 6870831, 12962626, 14401391, 14965227, 32367058].
SORD controls production of D-fructose [PMID 14965227].